Regulon: DAL81 regulon
Organism: Saccharomyces cerevisiae S288c
Source: YEASTRACT+
Targets: 1527 genes: 248 with DNA binding evidence, 1366 with expression evidence, 87 with both
Sign: positive means that the factor raises the gene's expression
Systematic name: YIR023W
Product: Dal81p

Chip-on-chip (direct evidence; Harbison 2004, PMID 15343339). Strain S288c. Condition: SC medium; mid-log phase. Genes bound (1):
DIP5

ChIP (direct evidence; Cardillo 2010, PMID 20581295). Strain S288c. Condition: extracellular leucine and GABA. Genes bound (1):
UGA4

ChIP (direct evidence; Cardillo 2012, PMID 22282516). Strain S288c. Condition: Minimal Media + GABA. Genes bound (2):
UGA1, UGA2

ChIP (direct evidence; Levi 2012, PMID 22525679). Strain S288c. Condition: Exponential phase cells cultivated in minimal growth medium containing glucose and GABA. Genes bound (1):
UGA4

Chip-on-chip (direct evidence; Lee 2002, PMID 12399584). Strain S288c. Condition: YPD medium; mid-log phase. Genes bound (128):
ECM31, MSI1, PAF1, AGP1, KCC4, LEU2, BUD3, HO, MRX19, UBP1, TRM3, SUB2, PRP11, BAP3, HEM12, RPS13, RRG1, IPT1, PPH3, TVP15, YDR102C, MTH1, LCD1, GNP1, YDR509W,
SMT3, SDH7, GLY1, YEL045C, IES6, UTR2, UTR5, SER3, KGD4, ZRT1, ARO8, ATG1, RPL1B, ITC1, YGR054W, MUP1, ERG25, RPS23A, COG2, RPL27A, DIA4, YSC83, OPT1, PEX2, BCK1,
OAC1, YKL118W, PSG1, CCE1, RQT4, KAE1, YKR040C, YKR041W, UTH1, TFA2, SRP40, PTR2, YLR030W, YLR031W, MNL2, BUD28, BMT6, GIS3, KIN2, YLR111W, YLR112W, RPS31, YLR171W, FAR10, ERF2,
PDR8, IKI3, AFG2, YLR419W, AAC1, YMR084W, STO1, DPI35, MLH1, RNH1, RIO2, MIC27, MKT1, NOP2, MDH2, TRM13, YOL079W, DIS3, RAD17, SAM3, DIM1, DIP5, KAP120, RNY1, BRO1,
RPS9A, ARP7, HOS1, NOT5, TEF1, ASN1, JIP5, FUI1, YBL029W, GAL10, BAP2, TAT1, SIP4, LYS20, SNR128, EMT4, SNR45, SNR46, SNR61, SNR67, SUP11, YNCK0012C, YNCL0047W, YNCL0050C, YNCJ0001C,
YNCK0011C, YNCL0036C, YNCJ0019C

Chip-on-chip (direct evidence; Harbison 2004, PMID 15343339). Strain S288c. Condition: YPD medium; mid-log phase. Genes bound (32):
MSI1, AGP1, KCC4, LEU2, BUD3, BAP3, HEM12, RRG1, GNP1, SMT3, GLY1, YEL045C, IES6, DCV1, MUP1, COG2, OPT1, PEX2, YKL118W, KAE1, YKR040C, UTH1, YLR031W, GIS3, YLR112W,
MDH2, TRM13, RNY1, ASN1, BAP2, YDR098C-B, YDR098C-A

Chip-on-chip (direct evidence; Harbison 2004, PMID 15343339). Strain S288c. Genes bound (80):
DUR12, YBR209W, CHA1, VAC17, GIT1, GUD1, AIM6, PHO13, GDH2, UGA4, GLT1, UGA3, YDR042C, ILT1, DLD3, YEL067C, SIT1, CAN1, NPR2, MIT1, MNN1, PRP22, FRS2, GAT1, YGR018C,
UGA1, GTO1, CYS4, CHO2, DAL1, DAL4, DAL2, DAL7, DAL3, MGA2, RFA3, CPS1, MRS3, CPA2, YMR1, BAT2, DAL5, APE1, YKL097C, CWP2, GAP1, SRP40, PTR2, YLL032C, ALT1,
XDJ1, NHA1, SLS1, PUT1, YLR257W, ACO1, VBA1, GID8, GAT2, ICY1, YNL143C, MEP2, MCH4, ARG1, MCT1, ODC2, SFG1, GDH1, YOR376W, GLN1, IRC16, YPR039W, TIP41, CTR1, OPT2,
YPR195C, FUI1, PRE7, QDR3, ARG3

Chip-on-chip (direct evidence; Workman 2006, PMID 16709784). Strain S288c. Genes bound (60):
AGP1, KCC4, MRX19, CDC53, REG1, SAC3, HSP78, SHE9, TLG1, SDC1, TRS31, GNP1, SMT3, GLY1, IES6, VAB2, YEA4, TMA20, ERG28, VHR2, RNR1, GLC7, PCL10, MUP1, CHO2,
OSH7, RPA34, KCH1, FRE2, COS9, SRP40, PTR2, GIS3, PDR8, BOP2, RPS22B, YNL146W, MDH2, TRM13, DIS3, TAT2, YOL013W-A, MSC6, GDS1, DIP5, TFB2, YTH1, RPN7, NOC4, ASN1,
YAL037W, BAP2, TAT1, IST2, RFC5, LYS20, YKL068W-A, HSK3, AMK1, YAL037C-A

lacZ - wt vs TF mutant (indirect evidence; Garcia 2000, PMID 10713424). Strain S288c. Condition: Minimal proline medium 2 (MPM2 -in 1 l it contained 0.7 g MgSO4W7H2O, 1 g KH2PO4, 0.4 g CaCl2.2H20, 0.5 g NaCl, 1 g K2SO4, 10.5 g citric acidWH2O, 10 ml vitamin solution (250 mg D-biotin, 100 mg thiamineWHCl, 1 g myo-inositol, 200 mg calcium pantothenate and 100 mg pyridoxineWHCl per liter) and 1 ml of trace metal solution (10 mg H3BO3, 1 mg CuSO4W5H2O, 2 mg KI, 4 mg Na2MoO4W2H2O, 14 mg ZnSO4W7H2O. Genes positively regulated (1):
UGA4

lacZ - wt vs TF mutant (indirect evidence; Bernard 2001, PMID 11489133). Strain S288c. Condition: amino acid induction. Genes positively regulated (2):
PTR2, BAP2

Western blot - wt vs TF mutant (indirect evidence; Abdel-Sater 2004, PMID 15126393). Strain S288c. Condition: induction by phenylalanine in cells grown in proline minimal medium; Δgap1 background. Genes positively regulated (1):
AGP1

lacZ - wt vs TF mutant (indirect evidence; van Vuuren 1991, PMID 1938916). Strain S288c. Condition: YPD medium; mid-log phase. Genes positively regulated (1):
DAL7

lacZ - wt vs TF mutant (indirect evidence; Wielemans 2010, PMID 19906648). Strain S288c. Condition: 5mM (high) Citrulline. Genes positively regulated (1):
AGP1

Microarray analysis - WT vs TF Deletion (indirect evidence; Reimand 2010, PMID 20385592). Strain BY4741; S288C; R1158. Condition: Standard YPD conditions Dataset ewxtracted from The Longhorn Array Database (LAD). Transcription factor gene deletion. Genes negatively regulated (31):
PHO5, MBA1, PCH2, FTH1, PHM6, PHO8, UGA1, MAS2, PHO12, XYL2, YLR159W, YLR161W, TAG1, IDP2, ACO1, TAF8, MSS1, RCH1, GCV2, YNL319W, BOR1, AQR1, PFA4, PYK2, YPL216W,
PGC1, MF(ALPHA)1, MEP3, PHO11, FUI1, NET1

Microarray analysis - wt vs TF mutant (indirect evidence; Reimand 2010, PMID 20385592). Strain S288c. Condition: YPD medium; mid-log phase. Genes positively regulated (1):
YML094C-A

RT-PCR - wt vs TF mutant (indirect evidence; Palavecino 2015, PMID 26457198). Strain S288c. Condition: Leucine. Genes positively regulated (1):
AGP1

RT-PCR - wt vs TF overexpression (indirect evidence; Palavecino 2015, PMID 26457198). Strain S288c. Condition: GABA. Genes positively regulated (1):
UGA4

RT-PCR - wt vs TF overexpression (indirect evidence; Palavecino 2015, PMID 26457198). Strain S288c. Condition: Oxalurate. Genes positively regulated (1):
DAL7

RT-PCR - wt vs TF mutant (indirect evidence; Palavecino 2015, PMID 26457198). Strain S288c. Condition: Control. Genes positively regulated (1):
BAP2

Enzyme activity - wt vs TF mutant (indirect evidence; Vissers 1989, PMID 2653828). Strain SIGMA1278b. Condition: Medium + GABA. Genes positively regulated (1):
UGA2

Northern blot - wt vs TF mutant (indirect evidence; Cooper 1987, PMID 2820939). Strain S288c. Condition: cells grown overnight in glucose-proline medium to a cell density of 40 Klett units in the presence if oxalurate - OXLU (0.25 mM). Genes positively regulated (1):
DAL4

RNA-seq - wt vs TF mutant (indirect evidence; Ponomarova 2017, PMID 28964698). Strain S90. Condition: wt and DELTAgln3 cells were grown in YPAD medium. Genes negatively regulated (6):
GDH2, HXK1, GZF3, NRK1, YGK3, ALD4

RT-PCR - wt vs TF mutant (indirect evidence; Palavecino-Ruiz 2017, PMID 29058647). Strain 23344c. Condition: wt, DELTAgln3 and DELTAdal80 cells expressing HA-Dal81  were grown on proline without GABA vs incubated with 0.1 mM GABA for 30 min. ChIPs assays were carried out using antibodies against the HA epitope. Genes regulated, sign not stated (3):
UGA4, UGA1, UGA2

Slot blot - wt vs TF mutant (indirect evidence; Genbauffe 1986, PMID 3025621). Strain S288c. Condition: Yeast cell were grown either in glucose-proline medium or glucose-proline medium supplemented with 0.25 mM oxalurate (OXLU). Genes positively regulated (1):
DUR12

lacZ - wt vs TF mutant (indirect evidence; Muñoz 2020, PMID 31625834). Strain SBCY17. Condition: minimal medium containing 0.17% Difco yeast nitrogen base (yeast nitrogen base without amino acids and ammonium sulfate) with 2% glucose as a carbon source and 10mM proline as a nitrogen source + 1.3mM leucine for 1h. Genes positively regulated (1):
BAP2

lacZ - wt vs TF mutant (indirect evidence; Muñoz 2020, PMID 31625834). Strain SBCY17. Condition: Cells grown on minimal medium with 2% glucose and 10mM proline up to an OD600nm of 0.5-0.9 were harvested and transferred to fresh medium with 1.3 mM leucine for 1 hour. Genes positively regulated (1):
BAP2

LacZ - WT vs. TF double mutant (indirect evidence; Muñoz 2020, PMID 31625834). Strain SBCY20. Condition: Cells grown on minimal medium with 2% glucose and 10mM ammonium sulfate up to an OD600nm of 0.5-0.9 were harvested and transferred to fresh medium with 1.3 mM leucine for 1 hour. Genes positively regulated (1):
BAP2

LacZ - WT vs. TF double mutant (indirect evidence; Muñoz 2020, PMID 31625834). Strain SBCY20. Condition: Cells grown on minimal medium with 2% glucose and 10mM ammonium sulfate up to an OD600nm of 0.5-0.9 were harvested and transferred to fresh medium with the same composition for 1 hour. Genes positively regulated (1):
BAP2

LacZ - WT vs. TF double mutant (indirect evidence; Muñoz 2020, PMID 31625834). Strain SBCY20. Condition: Cells grown on minimal medium with 2% glucose and 10mM proline up to an OD600nm of 0.5-0.9 were harvested and transferred to fresh medium with 1.3 mM leucine for 1 hour. Genes positively regulated (1):
BAP2

Northern blot - wt vs TF mutant (indirect evidence; Yoo 1985, PMID 3915539). Strain S288c. Condition: proline medium with 0,25mM Oxalurate. Genes positively regulated (3):
DAL2, DAL7, DAL3

Beta-gal - wt vs TF mutant (indirect evidence; PMID 40816512). Strain BY4743. Condition: YPD medium. Genes positively regulated (1):
CMK2

Beta-gal - wt vs TF mutant (indirect evidence; PMID 40816512). Strain BY4743. Condition: YPD medium + 0.2M CaCl2 (calcium stress). Genes positively regulated (1):
CMK2

lacZ - wt vs TF mutant (indirect evidence; Talibi 1995, PMID 7899074). Strain S288c. Condition: minimal proline medium (0,1% proline) + 0,1% GABA. Genes positively regulated (2):
UGA4, UGA1

lacZ - wt vs TF mutant (indirect evidence; Talibi 1995, PMID 7899074). Strain S288c. Condition: minimal proline medium (0,1% proline) + 0,1% GABA. Genes negatively regulated (1):
UGA3

Northern blot - wt vs TF mutant (indirect evidence; André 1993, PMID 8455553). Strain S288c. Condition: presence of GABA. Genes positively regulated (1):
UGA4

lacZ - wt vs TF mutant (indirect evidence; Iraqui 1999, PMID 9891035). Strain S288c. Condition: Proline and citrulline as nitrogen sources. Genes positively regulated (1):
AGP1

Microarray analysis - WT vs TF Deletion (indirect evidence; Reimand 2010, PMID 20385592). Strain BY4741; S288C; R1158. Condition: Standard YPD conditions Dataset ewxtracted from The Longhorn Array Database (LAD). Transcription factor gene deletion. Genes positively regulated (95):
FES1, OPY1, CKS1, SLI15, GPX2, TAH1, YDL241W, GUD1, RPL31A, YDL012C, GRX3, HSP42, UME6, YDR209C, UPC2, PRB1, SMB1, EDC2, ALD5, UBC6, TIF4632, MCY1, TIM21, LSB1, YGR137W,
BTN2, RTS3, RBG2, ZPR1, CUP1-1, CUP1-2, YCK1, RPN10, PRM5, EFM4, RPL34B, AGE2, PRI1, SFH5, IRC9, URA1, ADD66, DBR1, CMC1, OAC1, YKL036C, ATP7, CCE1, MLP1, MLO50,
RPL10, ICT1, SRN2, YPS1, NCW2, YLR257W, YLR294C, GIM5, RPS1B, MED11, FPY1, YMR294W-A, DIA1, YMR316C-A, YMR321C, PCL1, RPS7B, HHT2, SIS1, VPS27, CMK2, YOL014W, TMC1, MTR10, RCN2,
ISU2, MBF1, ATF1, YOR385W, SAM4, MEX67, PRM4, RLM1, GCR1, SWI1, HST2, RPS23B, MET16, LSM2, RCR1, HHT1, YBR071W, HSP26, UBC4, LYS21

RNA-seq analysis - WT vs TF Deletion (indirect evidence; Ponomarova 2017, PMID 28964698). Strain S90. Condition: Second acidic phase (day 21): Giant colonies grown on GM solid agar (1% yeast extract, 3% glycerol, 2% agar, 30 mM CaCl2) at room temperature; colonies harvested at day 21, corresponding to the second acidic phase. Genes negatively regulated (653):
SEO1, FLO9, PHO5, RTC2, YSW1, ICS2, EHT1, YPC1, YBR197C, NGR1, MET8, SWC5, THI2, HIS7, SRB6, RCF3, MIC12, TSC10, MRPL37, SDH8, DUG2, VBA2, SUL1, PHO89, MAL33,
MAL31, GEX1, HMLALPHA2, HMLALPHA1, MIC10, PEX34, KAR4, ATG22, HIS4, FUS1, KCC4, LEU2, STP22, YCR006C, HSP30, BUD5, MATALPHA2, MATALPHA1, YCR041W, YIH1, TAH1, SOL2, FIG2, HMRA2, GIT1,
SOR2, AAD4, YDL241W, PHO13, OST4, HBT1, CWC2, MGT1, YDL199C, UGA3, MSH5, CRD1, TMA17, PHO2, LUC7, YET3, RAD59, PBP4, STP4, GPD1, CDC7, SLX5, MAF1, YDR010C, KCS1,
YDR042C, TPI1, UBC5, TPS2, SED1, UBC13, KIN1, YDR124W, PEX7, KGD2, CWC15, STB3, HST4, TRS23, VHS1, MET32, SWM1, YDR262W, DON1, MTH1, PHM6, GIC2, IAT4, URH1, DIT1,
MRP20, APT2, MFA1, YDR476C, PHO8, SAM2, SNA2, HLR1, YDR541C, YEL073C, RMD6, SOM1, HHY1, YEF1, MCM3, BUD16, MNN1, YER010C, FAA2, SPC25, GPA2, CHO1, YER034W, EDC2, PHM8,
KRE29, GLN3, MXR1, ACA1, JHD1, HOM3, PIC2, HMF1, ARG56, VTC1, ALD5, YER079W, DOT6, MET6, RAD51, SHC1, MAM1, VFA1, YER138W-A, YER158C, BUR6, SPT2, RAD4, BMH1, YER187W,
YRF1-2, YFL068W, YFL067W, YFL066C, SNO3, SNZ3, AGP3, CAF16, AUA1, WWM1, VTC2, DCV1, IGD1, PES4, HIS2, PTR3, MET10, QCR6, PHO4, YFR035C, COS12, YGL262W, ZRT1, DOC1, HAP2,
MTC3, SDT1, YPT32, TPN1, STR3, MND1, GTS1, RCK1, ARI1, AMS1, LYS5, SOH1, MET13, TOS8, MF(ALPHA)2, PKP2, PRM8, YGL034C, AGA2, CGR1, TRP5, PGD1, LEU1, CDH1, VMA7,
ERV1, FMP48, MCO32, MUP1, VHT1, GID10, ROM1, PDC6, TPC1, GTF1, CLD1, TPO2, SKN1, THI4, ECL1, GTO1, RNR4, PCT1, PHO81, YHB1, PEX21, MPC3, NOP19, ENO1, TNA1,
FOL2, RTT102, BIO2, YRF1-3, MUP3, WSC4, RIM101, SNF6, LEU5, GPA1, STP2, ARG4, YHR033W, PIH1, VMA10, SRB2, FSH1, NOP10, STE12, HXT1, PAL2, YHR112C, YHR130C, YHR131C, SPL2,
ATG7, FMO1, ROF1, SSP1, PTH1, MDM31, BAT1, PHO12, IMD2, YHR218W, YHR219W, YIL177C, RRD1, ATG32, VHS2, POG1, QDR2, RPI1, HIS5, SDP1, PFK26, XBP1, SGA1, SER33, RNR3,
PCL7, PIG2, AGE2, PKP1, BCY1, TIR3, DOT5, EST3, YIR016W, MET28, MND2, DAL1, DCG1, DAL3, LYS1, NRE1, YIR042C, YJL225C, RFA3, ERG20, YJL163C, FAR1, SSY5, INO1, ROQ1,
NCA3, YJL027C, TPH3, VTC4, SAG1, APL1, MHO1, TDH2, MET3, PEX39, ILV3, TES1, REC107, MDE1, TAH11, ISY1, CBF1, MIR1, BNA2, EAF6, FIP1, URA8, SOD1, CPA2, MET5,
YJR146W, YJR154W, AAD10, HXT16, TRP3, MNN4, HYM1, PIR3, RCN1, OAC1, SLD2, MTC2, CWP2, YNK1, FBA1, SFK1, MMO1, PHD1, MFI2, DID4, MET14, MEH1, KAE1, GLG1, MET1,
MSA2, MTD1, GEX2, YLL067C, YLL066C, AYT1, MHT1, MMP1, SDH2, UBI4, FRA1, TPO1, POM33, NSE1, PSR2, IZH3, COX12, NFG1, SHM2, SUL2, ERG27, SEN2, GID11, YLR152C, YLR161W,
YLR179C, SAM1, HMX1, YLR225C, CDC42, ERF2, SEC22, ECM38, EXG1, YLR302C, MET17, ATG39, SPH1, YLR345W, ORM2, ILV5, ATG33, ADE13, GRX8, ARC18, STP3, VPS36, SST2, RIF2, YRF1-5,
YML133C, PHO84, GTR1, UFO1, YML082W, SMA2, HUG1, PRM6, PRP39, APT1, RSF1, SUB1, ARG80, FAR3, BUB2, AAC1, SEN15, ARG7, KAR5, ISF1, ADE17, YMR122C, NCW1, SAS2, GID8,
GAT2, DDR48, YMR181C, SPG5, YMR206W, FUS2, TAF9, YHM2, ADG3, GTO3, YMR262W, SAP30, SCS7, TDA1, GLC8, YMR317W, YRF1-6, SNZ2, DAL82, RFA2, SKP2, ZIM17, PRM1, MET2, IST1,
SUI1, YNL234W, YNL208W, SPS19, DUG3, ALF1, LSM7, MFA2, FYV6, DMA2, PHO23, APJ1, COX5A, BOP3, EFM6, IDP3, YNR014W, RCF2, PPG1, SOL1, MVD1, AGA1, MSO1, BIO4, BIO3,
YNR071C, AAD15, BDS1, YOL163W, YOL162W, YOL160W, HPF1, ZPS1, PEX11, SHR5, INO4, WSC3, NDJ1, ATG19, MET22, THI20, DDR2, MIM1, PLB3, RPB11, TIR2, CIN5, YOR029W, HMS1, VHS3,
YOR062C, MSA1, RTS2, RGS2, ADE2, ISN1, DDP1, SER1, SPR1, PEX27, MRM1, HIS3, TPO4, YOR283W, YOR302W, CPA1, SPS4, YOR343C, TYE7, HAP5, ERR1, YRF1-7, ERR2, HSP32, SAM3,
ATP15, PLC1, YPL264C, ATG41, YPL229W, PGC1, HRR25, POS5, CTI6, CUP9, OYE3, SET6, PET20, PRM4, DBP1, EEB1, LGE1, LEE1, OAZ1, DIG1, PMA2, RMI1, VTC3, CTF19, IRC15,
HST2, CIP1, REC8, YPR014C, YPR015C, DSS4, EAF3, ERV2, IRC16, TIP41, MAK3, NHP6A, YPR078C, SUA7, RGC1, MET16, AQY1, ARR1, GPB2, PEX22, BOL1, CYC3, FUN19, CYS3, SEN34,
ADE1, FLO1, PHO11, YBL111C, SRO77, BNA4, SCS22, MOH1, ECM13, RIB1, YBL029C-A, YBL029W, MCM2, HAP3, FUS3, NTH2, DSF2, FIG1, YRO2, MUM2, TIP1, ECM8, TEC1, POL30, SIP4,
ARG3, IML2, PRY1, ICS3, PSF2, ARG2, BNA3, ZAP1, LOG1, YJL043W, LOH1, TAD2, YBR196C-A, YCL019W, TYC1, YDR034C-D, YDR034C-C, YDR169C-A, YDR524C-B, IMP21, YAR010C, YGR109W-B, YIL082W-A, YIR018C-A, YKL096C-B,
YLR157C-A, YLR410W-A, ERI1, VMA9, YNL042W-B, YOL164W-A, YOL155W-A, YOR192C-A, YRF1-8, YPL119C-A, EMT4, YCL020W, YDR210W-B, YDR261W-A, YDR261W-B, YFL002W-B, YGR161W-A, YGR161W-B, YLR410W-B, YNCG0032W, RNA170, YBL100W-B, MIN7, YCL048W-A, YGL194C-A,
DPM2, YJL077W-A, YLR146W-A

RNA-seq analysis - WT vs TF Deletion (indirect evidence; Ponomarova 2017, PMID 28964698). Strain S90. Condition: Grown in CDM35 at 30 ºC and harvested at OD600 of 1. Transcription factor gene deletion. Genes negatively regulated (653):
SEO1, FLO9, PHO5, RTC2, YSW1, ICS2, EHT1, YPC1, YBR197C, NGR1, MET8, SWC5, THI2, HIS7, SRB6, RCF3, MIC12, TSC10, MRPL37, SDH8, DUG2, VBA2, SUL1, PHO89, MAL33,
MAL31, GEX1, HMLALPHA2, HMLALPHA1, MIC10, PEX34, KAR4, ATG22, HIS4, FUS1, KCC4, LEU2, STP22, YCR006C, HSP30, BUD5, MATALPHA2, MATALPHA1, YCR041W, YIH1, TAH1, SOL2, FIG2, HMRA2, GIT1,
SOR2, AAD4, YDL241W, PHO13, OST4, HBT1, CWC2, MGT1, YDL199C, UGA3, MSH5, CRD1, TMA17, PHO2, LUC7, YET3, RAD59, PBP4, STP4, GPD1, CDC7, SLX5, MAF1, YDR010C, KCS1,
YDR042C, TPI1, UBC5, TPS2, SED1, UBC13, KIN1, YDR124W, PEX7, KGD2, CWC15, STB3, HST4, TRS23, VHS1, MET32, SWM1, YDR262W, DON1, MTH1, PHM6, GIC2, IAT4, URH1, DIT1,
MRP20, APT2, MFA1, YDR476C, PHO8, SAM2, SNA2, HLR1, YDR541C, YEL073C, RMD6, SOM1, HHY1, YEF1, MCM3, BUD16, MNN1, YER010C, FAA2, SPC25, GPA2, CHO1, YER034W, EDC2, PHM8,
KRE29, GLN3, MXR1, ACA1, JHD1, HOM3, PIC2, HMF1, ARG56, VTC1, ALD5, YER079W, DOT6, MET6, RAD51, SHC1, MAM1, VFA1, YER138W-A, YER158C, BUR6, SPT2, RAD4, BMH1, YER187W,
YRF1-2, YFL068W, YFL067W, YFL066C, SNO3, SNZ3, AGP3, CAF16, AUA1, WWM1, VTC2, DCV1, IGD1, PES4, HIS2, PTR3, MET10, QCR6, PHO4, YFR035C, COS12, YGL262W, ZRT1, DOC1, HAP2,
MTC3, SDT1, YPT32, TPN1, STR3, MND1, GTS1, RCK1, ARI1, AMS1, LYS5, SOH1, MET13, TOS8, MF(ALPHA)2, PKP2, PRM8, YGL034C, AGA2, CGR1, TRP5, PGD1, LEU1, CDH1, VMA7,
ERV1, FMP48, MCO32, MUP1, VHT1, GID10, ROM1, PDC6, TPC1, GTF1, CLD1, TPO2, SKN1, THI4, ECL1, GTO1, RNR4, PCT1, PHO81, YHB1, PEX21, MPC3, NOP19, ENO1, TNA1,
FOL2, RTT102, BIO2, YRF1-3, MUP3, WSC4, RIM101, SNF6, LEU5, GPA1, STP2, ARG4, YHR033W, PIH1, VMA10, SRB2, FSH1, NOP10, STE12, HXT1, PAL2, YHR112C, YHR130C, YHR131C, SPL2,
ATG7, FMO1, ROF1, SSP1, PTH1, MDM31, BAT1, PHO12, IMD2, YHR218W, YHR219W, YIL177C, RRD1, ATG32, VHS2, POG1, QDR2, RPI1, HIS5, SDP1, PFK26, XBP1, SGA1, SER33, RNR3,
PCL7, PIG2, AGE2, PKP1, BCY1, TIR3, DOT5, EST3, YIR016W, MET28, MND2, DAL1, DCG1, DAL3, LYS1, NRE1, YIR042C, YJL225C, RFA3, ERG20, YJL163C, FAR1, SSY5, INO1, ROQ1,
NCA3, YJL027C, TPH3, VTC4, SAG1, APL1, MHO1, TDH2, MET3, PEX39, ILV3, TES1, REC107, MDE1, TAH11, ISY1, CBF1, MIR1, BNA2, EAF6, FIP1, URA8, SOD1, CPA2, MET5,
YJR146W, YJR154W, AAD10, HXT16, TRP3, MNN4, HYM1, PIR3, RCN1, OAC1, SLD2, MTC2, CWP2, YNK1, FBA1, SFK1, MMO1, PHD1, MFI2, DID4, MET14, MEH1, KAE1, GLG1, MET1,
MSA2, MTD1, GEX2, YLL067C, YLL066C, AYT1, MHT1, MMP1, SDH2, UBI4, FRA1, TPO1, POM33, NSE1, PSR2, IZH3, COX12, NFG1, SHM2, SUL2, ERG27, SEN2, GID11, YLR152C, YLR161W,
YLR179C, SAM1, HMX1, YLR225C, CDC42, ERF2, SEC22, ECM38, EXG1, YLR302C, MET17, ATG39, SPH1, YLR345W, ORM2, ILV5, ATG33, ADE13, GRX8, ARC18, STP3, VPS36, SST2, RIF2, YRF1-5,
YML133C, PHO84, GTR1, UFO1, YML082W, SMA2, HUG1, PRM6, PRP39, APT1, RSF1, SUB1, ARG80, FAR3, BUB2, AAC1, SEN15, ARG7, KAR5, ISF1, ADE17, YMR122C, NCW1, SAS2, GID8,
GAT2, DDR48, YMR181C, SPG5, YMR206W, FUS2, TAF9, YHM2, ADG3, GTO3, YMR262W, SAP30, SCS7, TDA1, GLC8, YMR317W, YRF1-6, SNZ2, DAL82, RFA2, SKP2, ZIM17, PRM1, MET2, IST1,
SUI1, YNL234W, YNL208W, SPS19, DUG3, ALF1, LSM7, MFA2, FYV6, DMA2, PHO23, APJ1, COX5A, BOP3, EFM6, IDP3, YNR014W, RCF2, PPG1, SOL1, MVD1, AGA1, MSO1, BIO4, BIO3,
YNR071C, AAD15, BDS1, YOL163W, YOL162W, YOL160W, HPF1, ZPS1, PEX11, SHR5, INO4, WSC3, NDJ1, ATG19, MET22, THI20, DDR2, MIM1, PLB3, RPB11, TIR2, CIN5, YOR029W, HMS1, VHS3,
YOR062C, MSA1, RTS2, RGS2, ADE2, ISN1, DDP1, SER1, SPR1, PEX27, MRM1, HIS3, TPO4, YOR283W, YOR302W, CPA1, SPS4, YOR343C, TYE7, HAP5, ERR1, YRF1-7, ERR2, HSP32, SAM3,
ATP15, PLC1, YPL264C, ATG41, YPL229W, PGC1, HRR25, POS5, CTI6, CUP9, OYE3, SET6, PET20, PRM4, DBP1, EEB1, LGE1, LEE1, OAZ1, DIG1, PMA2, RMI1, VTC3, CTF19, IRC15,
HST2, CIP1, REC8, YPR014C, YPR015C, DSS4, EAF3, ERV2, IRC16, TIP41, MAK3, NHP6A, YPR078C, SUA7, RGC1, MET16, AQY1, ARR1, GPB2, PEX22, BOL1, CYC3, FUN19, CYS3, SEN34,
ADE1, FLO1, PHO11, YBL111C, SRO77, BNA4, SCS22, MOH1, ECM13, RIB1, YBL029C-A, YBL029W, MCM2, HAP3, FUS3, NTH2, DSF2, FIG1, YRO2, MUM2, TIP1, ECM8, TEC1, POL30, SIP4,
ARG3, IML2, PRY1, ICS3, PSF2, ARG2, BNA3, ZAP1, LOG1, YJL043W, LOH1, TAD2, YBR196C-A, YCL019W, TYC1, YDR034C-D, YDR034C-C, YDR169C-A, YDR524C-B, IMP21, YAR010C, YGR109W-B, YIL082W-A, YIR018C-A, YKL096C-B,
YLR157C-A, YLR410W-A, ERI1, VMA9, YNL042W-B, YOL164W-A, YOL155W-A, YOR192C-A, YRF1-8, YPL119C-A, EMT4, YCL020W, YDR210W-B, YDR261W-A, YDR261W-B, YFL002W-B, YGR161W-A, YGR161W-B, YLR410W-B, YNCG0032W, RNA170, YBL100W-B, MIN7, YCL048W-A, YGL194C-A,
DPM2, YJL077W-A, YLR146W-A

RNA-seq analysis - WT vs TF Deletion (indirect evidence; Ponomarova 2017, PMID 28964698). Strain S90. Condition: Second acidic phase (day 21): Giant colonies grown on GM solid agar (1% yeast extract, 3% glycerol, 2% agar, 30 mM CaCl2) at room temperature; colonies harvested at day 21, corresponding to the second acidic phase. Genes positively regulated (594):
PBY1, EXO84, TKL2, SHE3, AMN1, IFA38, TOS1, PEX32, DUR12, PAF1, SSH1, APE3, PRD1, EMC1, BUD3, YCP4, CWH43, SYP1, BPH1, PHO87, ARE1, YCR050C, SED4, SRB8, CDC39,
CDC50, SHS1, PRR2, SEC31, NUS1, UFD2, DHH1, RPN5, COP1, UBP1, EXP1, CYK3, NUP84, RPN6, PMT1, PMT5, UBX3, VAM6, AHK1, BDF2, MBP1, SLC1, NAT1, ERP3, TSC13,
SNQ2, GCV1, PST2, EHD3, ENA5, ENA2, ENA1, BAP3, AIM7, IPT1, TVP15, TMN2, TMA64, YCF1, DOP1, MKC7, SWI5, NUM1, SAC3, SEC1, SEC5, CDC37, SEC7, NVJ3, SCC2,
CDC1, SLY1, MSS116, EBS1, TCP1, ADR1, GTB1, SIR4, SEC26, YDR239C, MNN10, EXG2, AKR1, DPP1, SRP101, DPL1, CFT1, GPI11, PMT7, YSP2, YPQ2, KEI1, ARO10, ATO3, RPT3,
ERD1, SIP1, RPN9, GPI17, PPN1, TSA2, NHX1, HEH2, RSM28, SEC20, GNP1, EMI2, EUG1, CAN1, CIN8, HAT2, POL5, MAK10, GTA1, SPF1, GEA2, NPP2, YEL014C, YEA4, SEC3,
RPN3, FIR1, FCY2, FCY22, VHR2, NUP157, LSM4, SHO1, DSE1, RSP5, EMP65, FTR1, COG3, DNF1, EMP47, OTU1, RPL22B, NIC96, SAD1, OSW7, ERJ5, DUG1, MNT2, HXK2, KAP114,
CSE1, SEC15, TAN1, VRG4, SPT16, CHC1, GCN1, XRN1, HUR1, PMR1, AIM14, TIP20, YGL140C, FLC3, SEC27, VPS73, PAN2, NUP145, GUP1, SCY1, ALG2, RPT6, DST1, SCW11, CWH41,
STT3, ALK1, PEX31, YGR025W, BUD9, NQM1, YGR054W, UTP22, ESP1, SPT6, NUP57, CHO2, MSM1, YPP1, TRX2, CCH1, CRM1, SMI1, COQ6, APL6, SAY1, YGR266W, ERV29, ECM29, YHL017W,
OTU2, LAG1, OSH7, DIA4, MYO1, RPN1, NCP1, DOG2, PCL5, PTC7, YHR078W, HXT4, SBE22, TOM71, MSH1, ARP1, ARO9, DSE2, SCH9, YHR214W, AIM20, MLP2, AXL2, FKH1, MET18,
STH1, AYR1, SIM1, NUP159, RPN2, NEO1, NOT3, SSM4, FAA3, EPS1, PAN1, DAL81, HYR1, REE1, OPT1, UBP12, SOP4, SWI3, CPS1, SET2, VPS35, YUR1, GLG2, URA2, UTP10,
PHS1, CYR1, OST1, AVT1, GEA1, GEF1, URB2, KCH1, BUD4, TDA4, STE24, ILM1, MNS1, SGM1, HIR3, YJR142W, BAT2, FRE2, COS9, UBA1, EMC3, LOS1, COY1, TPO5, MCD4,
SRP102, NNR2, TGL1, OCT1, PGM1, ABF1, HSL1, LHS1, NUP120, UGP1, HCS1, PUT3, LAC1, AUR1, VPS1, RSC4, GAP1, MRS4, NUP133, TVP38, PTR2, MLP1, YLL054C, FRE6, COF1,
VPS13, YLL032C, GPI13, SSA2, BPT1, PUF3, MMM1, SPO75, RTT109, YEH2, SMF3, RIC1, STU2, YLR046C, FRE8, MNL2, PER33, RGR1, RAX2, SMC4, GAA1, GIS3, YLR108C, HOG1, CFT2,
PEP3, TOS4, SKG3, MMR1, HRD3, FRE1, RCK2, HSP60, YCS4, YSH1, CTS1, YLR287C, IMH1, BUD8, RPS22B, VID22, SEC61, STE23, ATP10, SKI2, INA1, YLR419W, DCK1, SIR3, HMG2,
FMP27, GAB1, YML131W, ERO1, YML122C, ATR1, VAN1, COQ5, MDM1, NUP188, VPS9, CFF1, TCB3, DAK1, ERV41, NTE1, SUR7, RSE1, GSF2, CGI121, SRC1, NDC1, UBX2, GLO1, CDC5,
PLB2, ANY1, HXT2, CLU1, MRPL3, HOF1, NUP116, STV1, CTF13, SNO1, SNZ1, SPG4, STO1, POM152, DPI35, NDE1, DNF3, SSO2, HSC82, SGS1, YMR209C, EFR3, SCJ1, TRS130, BCH1,
ZRC1, RKR1, RSN1, PRC1, NIP1, PEX6, EGT2, VNX1, MON2, SEC21, HCH1, SIP3, RAD50, LAP3, ALG9, WHI3, SRP1, RHO5, SRV2, TOM70, DCP2, TCB2, MKT1, EOS1, NIS1,
LAT1, SUN4, ARP5, YNL058C, ALG11, LAP2, YNL040W, KTR5, SAM50, ASI3, CIT1, ACC1, ARE2, YNR021W, ALG12, ABZ1, EGO4, DSE4, ENB1, TRM13, TRM11, ITR2, SDD3, SPO21, MPD2,
MDM20, NBA1, GSH2, PSK2, TOS7, CSI2, SIN3, PFA4, ALG6, HST3, STI1, ASE1, SGO1, OST3, TCB1, YVC1, PTC5, CMR2, CEX1, RPT5, RTC5, SMP3, RPB2, PDR5, SLP1,
ALE1, TUF1, SLK19, GEP3, RET1, MGM1, RUD3, RFC1, SRL1, TRE2, RPT4, DSE3, VPH1, MPD1, YPK9, RAX1, SLY41, GNT1, MYO2, KRE5, GDS1, PDE2, NUD1, FIT3, DIP5,
CLN2, VIK1, SRP68, IQG1, ALG5, SRP72, APL5, MRN1, TRE1, YPL162C, BEM4, AIM44, GIP3, NAN1, KAP120, CAR1, RPS9A, YPL080C, MNN9, ISM1, TRM44, TFC8, NCR1, SUT2, APL4,
PUF2, SEC8, ROX1, NOT5, YPR089W, NVJ2, COG4, ISR1, RPN7, CLB2, ANT1, ASN1, NCE102, NCA2, KRE6, GPH1, SKI3, RPC82, OPT2, SGE1, SNR83, BDH1, MYO4, DRS2, LTE1,
SSA1, CDC15, YAR066W, YAR068W, AVT5, BOI1, NUP170, UBP13, FUI1, PRE7, STU1, RFT1, RRN6, SCT1, ALK2, SLA1, COQ1, GPI18, GRX7, ETR1, CHS2, CST26, REB1, ORC2, BAP2,
TAT1, SPT7, AAC3, KHA1, GWT1, SCP160, PRY3, NET1, APQ13, NUP82, IRC8, NUP192, VPS53, TLC1, YJL136W-A, AAP1, SNR33, SNR63, YNCO0016W

RNA-seq analysis - WT vs TF Deletion (indirect evidence; Ponomarova 2017, PMID 28964698). Strain S90. Condition: Grown in CDM35 at 30 ºC and harvested at OD600 of 1. Transcription factor gene deletion. Genes positively regulated (594):
PBY1, EXO84, TKL2, SHE3, AMN1, IFA38, TOS1, PEX32, DUR12, PAF1, SSH1, APE3, PRD1, EMC1, BUD3, YCP4, CWH43, SYP1, BPH1, PHO87, ARE1, YCR050C, SED4, SRB8, CDC39,
CDC50, SHS1, PRR2, SEC31, NUS1, UFD2, DHH1, RPN5, COP1, UBP1, EXP1, CYK3, NUP84, RPN6, PMT1, PMT5, UBX3, VAM6, AHK1, BDF2, MBP1, SLC1, NAT1, ERP3, TSC13,
SNQ2, GCV1, PST2, EHD3, ENA5, ENA2, ENA1, BAP3, AIM7, IPT1, TVP15, TMN2, TMA64, YCF1, DOP1, MKC7, SWI5, NUM1, SAC3, SEC1, SEC5, CDC37, SEC7, NVJ3, SCC2,
CDC1, SLY1, MSS116, EBS1, TCP1, ADR1, GTB1, SIR4, SEC26, YDR239C, MNN10, EXG2, AKR1, DPP1, SRP101, DPL1, CFT1, GPI11, PMT7, YSP2, YPQ2, KEI1, ARO10, ATO3, RPT3,
ERD1, SIP1, RPN9, GPI17, PPN1, TSA2, NHX1, HEH2, RSM28, SEC20, GNP1, EMI2, EUG1, CAN1, CIN8, HAT2, POL5, MAK10, GTA1, SPF1, GEA2, NPP2, YEL014C, YEA4, SEC3,
RPN3, FIR1, FCY2, FCY22, VHR2, NUP157, LSM4, SHO1, DSE1, RSP5, EMP65, FTR1, COG3, DNF1, EMP47, OTU1, RPL22B, NIC96, SAD1, OSW7, ERJ5, DUG1, MNT2, HXK2, KAP114,
CSE1, SEC15, TAN1, VRG4, SPT16, CHC1, GCN1, XRN1, HUR1, PMR1, AIM14, TIP20, YGL140C, FLC3, SEC27, VPS73, PAN2, NUP145, GUP1, SCY1, ALG2, RPT6, DST1, SCW11, CWH41,
STT3, ALK1, PEX31, YGR025W, BUD9, NQM1, YGR054W, UTP22, ESP1, SPT6, NUP57, CHO2, MSM1, YPP1, TRX2, CCH1, CRM1, SMI1, COQ6, APL6, SAY1, YGR266W, ERV29, ECM29, YHL017W,
OTU2, LAG1, OSH7, DIA4, MYO1, RPN1, NCP1, DOG2, PCL5, PTC7, YHR078W, HXT4, SBE22, TOM71, MSH1, ARP1, ARO9, DSE2, SCH9, YHR214W, AIM20, MLP2, AXL2, FKH1, MET18,
STH1, AYR1, SIM1, NUP159, RPN2, NEO1, NOT3, SSM4, FAA3, EPS1, PAN1, DAL81, HYR1, REE1, OPT1, UBP12, SOP4, SWI3, CPS1, SET2, VPS35, YUR1, GLG2, URA2, UTP10,
PHS1, CYR1, OST1, AVT1, GEA1, GEF1, URB2, KCH1, BUD4, TDA4, STE24, ILM1, MNS1, SGM1, HIR3, YJR142W, BAT2, FRE2, COS9, UBA1, EMC3, LOS1, COY1, TPO5, MCD4,
SRP102, NNR2, TGL1, OCT1, PGM1, ABF1, HSL1, LHS1, NUP120, UGP1, HCS1, PUT3, LAC1, AUR1, VPS1, RSC4, GAP1, MRS4, NUP133, TVP38, PTR2, MLP1, YLL054C, FRE6, COF1,
VPS13, YLL032C, GPI13, SSA2, BPT1, PUF3, MMM1, SPO75, RTT109, YEH2, SMF3, RIC1, STU2, YLR046C, FRE8, MNL2, PER33, RGR1, RAX2, SMC4, GAA1, GIS3, YLR108C, HOG1, CFT2,
PEP3, TOS4, SKG3, MMR1, HRD3, FRE1, RCK2, HSP60, YCS4, YSH1, CTS1, YLR287C, IMH1, BUD8, RPS22B, VID22, SEC61, STE23, ATP10, SKI2, INA1, YLR419W, DCK1, SIR3, HMG2,
FMP27, GAB1, YML131W, ERO1, YML122C, ATR1, VAN1, COQ5, MDM1, NUP188, VPS9, CFF1, TCB3, DAK1, ERV41, NTE1, SUR7, RSE1, GSF2, CGI121, SRC1, NDC1, UBX2, GLO1, CDC5,
PLB2, ANY1, HXT2, CLU1, MRPL3, HOF1, NUP116, STV1, CTF13, SNO1, SNZ1, SPG4, STO1, POM152, DPI35, NDE1, DNF3, SSO2, HSC82, SGS1, YMR209C, EFR3, SCJ1, TRS130, BCH1,
ZRC1, RKR1, RSN1, PRC1, NIP1, PEX6, EGT2, VNX1, MON2, SEC21, HCH1, SIP3, RAD50, LAP3, ALG9, WHI3, SRP1, RHO5, SRV2, TOM70, DCP2, TCB2, MKT1, EOS1, NIS1,
LAT1, SUN4, ARP5, YNL058C, ALG11, LAP2, YNL040W, KTR5, SAM50, ASI3, CIT1, ACC1, ARE2, YNR021W, ALG12, ABZ1, EGO4, DSE4, ENB1, TRM13, TRM11, ITR2, SDD3, SPO21, MPD2,
MDM20, NBA1, GSH2, PSK2, TOS7, CSI2, SIN3, PFA4, ALG6, HST3, STI1, ASE1, SGO1, OST3, TCB1, YVC1, PTC5, CMR2, CEX1, RPT5, RTC5, SMP3, RPB2, PDR5, SLP1,
ALE1, TUF1, SLK19, GEP3, RET1, MGM1, RUD3, RFC1, SRL1, TRE2, RPT4, DSE3, VPH1, MPD1, YPK9, RAX1, SLY41, GNT1, MYO2, KRE5, GDS1, PDE2, NUD1, FIT3, DIP5,
CLN2, VIK1, SRP68, IQG1, ALG5, SRP72, APL5, MRN1, TRE1, YPL162C, BEM4, AIM44, GIP3, NAN1, KAP120, CAR1, RPS9A, YPL080C, MNN9, ISM1, TRM44, TFC8, NCR1, SUT2, APL4,
PUF2, SEC8, ROX1, NOT5, YPR089W, NVJ2, COG4, ISR1, RPN7, CLB2, ANT1, ASN1, NCE102, NCA2, KRE6, GPH1, SKI3, RPC82, OPT2, SGE1, SNR83, BDH1, MYO4, DRS2, LTE1,
SSA1, CDC15, YAR066W, YAR068W, AVT5, BOI1, NUP170, UBP13, FUI1, PRE7, STU1, RFT1, RRN6, SCT1, ALK2, SLA1, COQ1, GPI18, GRX7, ETR1, CHS2, CST26, REB1, ORC2, BAP2,
TAT1, SPT7, AAC3, KHA1, GWT1, SCP160, PRY3, NET1, APQ13, NUP82, IRC8, NUP192, VPS53, TLC1, YJL136W-A, AAP1, SNR33, SNR63, YNCO0016W
